MNXR171137: reaction in the MetaNetX namespace

Reaction: 2 monodehydro-L-ascorbate radical + N-(9Z,12Z,15Z)-octadecatrienoyl-(2S)-hydroxyglycine + H2O = 2 L-ascorbate + O2 + N-(9Z,12Z,15Z)-octadecatrienoylglycine
Mass and charge balanced.

The same reaction in each source database:
- Rhea 58548: N-(9Z,12Z,15Z)-octadecatrienoylglycine + 2 L-ascorbate + O2 = N-(9Z,12Z,15Z)-octadecatrienoyl-(2S)-hydroxyglycine + 2 monodehydro-L-ascorbate radical + H2O
